CPD-11500 (cpd22973) in ModelSEED biochemistry

formula C6H6NO5R2, charge -1; SMILES *[NH2+][C@@H](CC(C(=O)[O-])C(=O)[O-])C(*)=O

Synonyms: 4-carboxy-L-glutamate residue; a [protein] 4-carboxy-L-glutamate; gamma-carboxy-L-glutamate residue; peptidyl 4-carboxyglutamate

MetaCyc CPD-11500; ChEBI 84990

Consumed in:
- H2O + Vitamin K1 oxide + CPD-11500 <=> O2 + CO2 + CPD-11501 + Protein-Glutamates (rxn21041, EC 4.1.1.90)
- H2O + H+ + Vitamin K1 oxide + CPD-11500 <=> O2 + CO2 + Phytonadiol + Protein-alpha-L-Glutamates (rxn48044, EC 4.1.1.90)